Pathway figure: Identification and Characterisation of the Gene Cluster Governing Biosynthesis of the Anti‐Mycobacterial Antibiotic Acidomycin
Paper: Identification and Characterisation of the Gene Cluster Governing Biosynthesis of the Anti‐Mycobacterial Antibiotic Acidomycin. Anna Vignolle, et al. Microb Biotechnol. 2026 Apr;19(4). PMC13111796, F3

Caption: Proposed acidomycin biosynthesis pathway
